MNXR123033: RXN-9854.c

Reaction: NADH + H(+) + 3,5-dichlorocatechol = NAD(+) + (1R,2S)-3,5-dichlorocyclohexa-3,5-diene-1,2-diol
Mass and charge balanced.
Compounds:
- NADH (MNXM10; chebi:57945), C21H27N7O14P2, charge -2, SMILES NC(=O)C1=CN([C@@H]2O[C@H](COP(=O)([O-])OP(=O)([O-])OC[C@H]3O[C@@H](N4C=NC5=C4N=CN=C5N)[C@H](O)[C@@H]3O)[C@@H](O)[C@H]2O)C=CC1
- H(+) (MNXM1; mnx:PROTON), H, charge 1, SMILES [H+]
- 3,5-dichlorocatechol (MNXM2780; chebi:15788), C6H4Cl2O2, charge 0, SMILES OC1=C(O)C(Cl)=CC(Cl)=C1
- NAD(+) (MNXM8; chebi:57540), C21H26N7O14P2, charge -1, SMILES NC(=O)C1=CC=C[N+]([C@@H]2O[C@H](COP(=O)([O-])OP(=O)([O-])OC[C@H]3O[C@@H](N4C=NC5=C4N=CN=C5N)[C@H](O)[C@@H]3O)[C@@H](O)[C@H]2O)=C1
- (1R,2S)-3,5-dichlorocyclohexa-3,5-diene-1,2-diol (MNXM9540; metacycM:CPD-10604), C6H6Cl2O2, charge 0, SMILES O[C@@H]1C=C(Cl)C=C(Cl)[C@@H]1O
EC numbers: 1.3.1.119 (chlorobenzene dihydrodiol dehydrogenase)

The same reaction in each source database:
- MetaCyc RXN-9854: (1R,2S)-3,5-dichlorocyclohexa-3,5-diene-1,2-diol + NAD+ => 3,5-dichlorocatechol + NADH + H+
- ModelSEED rxn25894 (RXN-9854.c): NAD + 1,3-dichlorobenzene dihydrodiol = NADH + H+ + 3,5-Dichlorocatechol
